Pathway figure: Effect of MAP3K8 on Prognosis and Tumor-Related Inflammation in Renal Clear Cell Carcinoma
Paper: Effect of MAP3K8 on Prognosis and Tumor-Related Inflammation in Renal Clear Cell Carcinoma. Jiatao Hao, et al. Front Genet. 2021;12:674613. PMC8461076, F7
Automatic matches of the figure's words to Homo sapiens gene names (unchecked): SPART, KIN, ALK, ARAF, KIT, MAK, RASA1, STOM, NF2
Automatic matches of the figure's words to Mus musculus gene names (unchecked): Spart, Kin, Sha, da, Alk, Araf, Kit, ba, Mak, Rasa1, st, Stom, Nf2, Wap

Caption: Pathway analyses in ccRCC using cBioPortal server. Impact of MAP3K8 and associated genes in regulating alteration frequency of RTK-RAS signaling pathway (A), HIPPO signaling pathway (B), WNT signaling pathway (C), and Notch signaling pathway (D).
